# AT5G62080, protease inhibitor/seed storage/lipid transfer protein (LTP) family protein (Arabidopsis thaliana)

Lipid-related gene in the LIPID MAPS Proteome Database (LMP011073). Gene ID 836328. UniProt Q8GT78.

Synonyms: MTG10.3; MTG10_3